Serpina1d (MGI:MGI:891968)
GO-CAM causal activity model. Organism: Mus musculus.

Annotated activities:
- Serpina1d acts causally upstream of or within response to peptide hormone [direct assay: PMID 15795238]
- Serpina1d acts causally upstream of or within response to cytokine (occurs in bone marrow) [direct assay: PMID 15795238]
Other statements:
- Serpina1d (located in extracellular region) [direct assay: PMID 11961105]